Caption: Parallel visual pathways in humans. There are two major parallel streams: ventral and dorsal pathways in humans. Detailed functions of the two streams are provided in the text (see section Neural Basis of OF Perception in Healthy Humans). A recent study has revealed the importance of interconnection between IPL and SPL for OF processing () so that we modified this figure considering this point. d-d pathway, dorso-dorsal pathway; v-d pathway, ventro-dorsal pathway; LGN, lateral geniculate nucleus; MT, middle temporal area; MST, medial superior temporal area; IPL, inferior parietal lobule, SPL, superior parietal lobule; IT, inferior temporal cortex. [Modified from (), Copyright (2012) with permission from IOS press].
Paper: Driving Ability in Alzheimer Disease Spectrum: Neural Basis, Assessment, and Potential Use of Optic Flow Event-Related Potentials. Takao Yamasaki, et al. Front Neurol. 2018;9:750. PMC6137098, Figure 3
Pathway figure: Parallel visual pathways in humans
